# Dcc
Organism: Mus musculus
Protein name: Netrin receptor DCC

Ligands in cell-cell communication lists:
1. Ntn1 (Netrin-1): listed by Baccin 2020, CellChatDB v2, CellTalkDB, ConnectomeDB2025, LIANA mouse consensus, NicheNet v1, OmniPath ligrecextra, Skelly 2018; Netrin signalling; cell-cell contact; inferred from the human pair; stimulation; secreted ligand; curators' verdict: not expressed; PMID 22685302, 24876346, 11387206, 12810718, 22782894, 29503192, 8861902, 20434207, 25881791, 9950216, 10399920, 25123307, 19721007, 11239160, 26190107
2. Ntn4 (Netrin-4): listed by Baccin 2020, ConnectomeDB2025, LIANA mouse consensus, NicheNet v1, OmniPath ligrecextra, Skelly 2018; inferred from the human pair; stimulation; secreted ligand; curators' verdict: not expressed; PMID 17174565, 19721007
3. Dscam (Cell adhesion molecule DSCAM): listed by CellTalkDB, LIANA mouse consensus, NicheNet v1, OmniPath ligrecextra, Skelly 2018; predicted; PMID 19196994
4. App (Amyloid-beta precursor protein): listed by CellTalkDB, ConnectomeDB2025, LIANA mouse consensus; inferred from the human pair; PMID 22782894
5. Draxin (Draxin): listed by CellTalkDB, ConnectomeDB2025, LIANA mouse consensus; inferred from the human pair; PMID 21957262, 29503192
6. Slit2 (Slit homolog 2 protein): listed by LIANA mouse consensus, NicheNet v1, Skelly 2018; predicted
7. Ntn3 (Netrin-3): listed by CellTalkDB, ConnectomeDB2025; inferred from the human pair; PMID 10366627
8. Cbln4 (Cerebellin-4): listed by ConnectomeDB2025; inferred from the human pair; PMID 24400119
9. Igfbpl1 (Insulin-like growth factor-binding protein-like 1): listed by LIANA mouse consensus
10. Robo1 (Roundabout homolog 1): listed by NicheNet v1; predicted
11. Robo2 (Roundabout homolog 2): listed by NicheNet v1; predicted
12. Sfrp2 (Secreted frizzled-related protein 2): listed by NicheNet v1; predicted
13. Slit1 (Slit homolog 1 protein): listed by NicheNet v1; predicted